Class: ion channel

Ligands:
Approved drug: flufenamic acid (inhibitor, non-selective; human; little block by flufenamic acid)
EG-2184 (inhibitor; pIC50 7.3; human; PMID 39048565)
carbenoxolone (inhibitor, non-selective; human)

Target: Px1
Family: Connexins and Pannexins
Genes: human PANX1; mouse Panx1; rat Panx1